MNXR163834: [glycine cleavage system H]-N6-lipoyl-L-lysine:[lipoyl-carrier protein]-L-lysine lipoyltransferase

Reaction: Glycine cleavage system H (MNXM1089644) + Enzyme N6-(lipoyl)lysine (MNXM741250) = Lipoyl-carrier protein E2 (MNXM1089645) + Lipoylprotein (MNXM741249)
Not balanced or not checked.
EC numbers: 2.3.1.200 (lipoyl amidotransferase)

The same reaction in each source database:
- KEGG R12426 ([glycine cleavage system H]-N6-lipoyl-L-lysine:[lipoyl-carrier protein]-L-lysine lipoyltransferase): Lipoylprotein + Lipoyl-carrier protein E2 <=> Glycine cleavage system H + Enzyme N6-(lipoyl)lysine
